LGALS9: pathway-derived functional interactions
Reactome functional interaction network. Organism: Homo sapiens.

- LGALS9 is acted on by [expression control] POU2F2.
- LGALS9 is functionally linked, without direction, to [same complex, shared input] HAVCR2.